Curated chemical-gene interactions, Comparative Toxicogenomics Database
Organism: Homo sapiens

Effects on cell and tissue processes:
- [shuanghuang shengbai affects alcohol metabolic process] which affects the abundance of the compound, in Lung, Cell Line, Tumor, Serum (PMID 36933457)

Compound: 2-amino-1-phenylethanol (MeSH C523155)
